Citrate cycle (TCA cycle) in Corynebacterium striatum
Subsystem of iCstr1115FB23 (BioModels MODEL2304270002), a genome-scale metabolic model of Corynebacterium striatum. It holds 7 reactions and 10 genes.

- Fumarate + H2O <-> L-Malate in the default. Fumarase (EC 4.2.1.2), encoded by I6I72_RS02115.
- L-Malate + NAD+ <-> H+ + NADH + Oxaloacetate in the default. Malate dehydrogenase (EC 1.1.1.299, 1.1.1.37), encoded by I6I72_RS10545 or I6I72_RS10845 or I6I72_RS13455.
- Acetyl-CoA + H2O + Oxaloacetate -> Citrate + CoA + H+ in the default. Citrate synthase (EC 2.3.3.1, 2.3.3.16, 2.3.3.3), encoded by I6I72_RS03005.
- GTP + Oxaloacetate -> CO2 + GDP + Phosphoenolpyruvate in the default. Phosphoenolpyruvate carboxykinase (GTP) (EC 4.1.1.32), encoded by I6I72_RS08635.
- ATP + Bicarbonate + Pyruvate -> ADP + H+ + Oxaloacetate + Phosphate in the default. Pyruvate carboxylase (EC 6.4.1.1), encoded by I6I72_RS04040.
- Acetate + Succinyl-CoA <-> Acetyl-CoA + Succinate in the default. Succinyl-CoA:acetate CoA transferase (EC 2.8.3.18), encoded by I6I72_RS09645.
- ATP + CoA + Succinate <-> ADP + Phosphate + Succinyl-CoA in the default. Succinyl-CoA synthetase (ADP-forming) (EC 6.2.1.5), encoded by I6I72_RS09645 or (sucD and sucC).